Kinetic measurements of one enzymatic reaction
Escherichia coli: valine---tRNA ligase (EC 6.1.1.9), valS (P07118). Source: Crucial role of conserved lysine 277 in the fidelity of tRNA aminoacylation by Escherichia coli valyl-tRNA synthetase (PMID 12475234).
  - forward direction; cofactor Mg2+; recombinant; pH 7.5, 25 °C; concentration(unknown compound) 1e-08 M, concentration(L-Threonyl-tRNA(Val)) 2.5e-07 M, concentration(Mg2+) 0.007 M, kcat 0.37 s^-1
  - forward direction; cofactor Mg2+; recombinant; pH 7.5, 25 °C; kcat 0.18 s^-1, concentration(L-Threonyl-tRNA(Val)) 2.5e-07 M, concentration(unknown compound) 1e-08 M, concentration(Mg2+) 0.007 M
  - forward direction; cofactor Mg2+; kcat 0.008 s^-1, concentration(Enzyme) 2e-08 M, concentration(Mg2+) 0.007 M, concentration(L-Threonyl-tRNA(Val)) 2.5e-07 M
Geobacillus stearothermophilus: valine---tRNA ligase (EC 6.1.1.9), valS (P11931). Source: Mutational analysis suggests the same design for editing activities of two tRNA synthetases (PMID 8611551).
  - forward direction; recombinant; pH 7.5, 25 °C; kcat 1.47 s^-1, concentration(L-Threonyl-tRNA(Val)) 2e-06 M, concentration(unknown compound) 3e-08 M
  - forward direction; concentration(L-Threonyl-tRNA(Val)) 2e-06 M, kcat 1.25 s^-1, concentration(Enzyme) 3e-08 M
  - forward direction; kcat 1.36 s^-1, concentration(L-Threonyl-tRNA(Val)) 2e-06 M, concentration(Enzyme) 3e-08 M

Reaction: H2O + L-Threonyl-tRNA(Val) <-> L-Threonine + tRNA(Val) (SABIO-RK)